Filopodium
Organism: Homo sapiens
Source: UniProt location, location

Members (41):
- ABI1, ABI2, ADGRA2, ARL4C, B4GALT1, BAIAP2, CD302, DEF6, DYNC2I2, ENAH, FARP1, FGD4, FGF13, FSCN1, GPM6A, IGF2BP1, INPPL1, KITLG, LY6G6D, MTM1, MYO6, NGDN, NHERF1, NOS1AP, PODXL, PPP1R9B, RAPH1, RIPOR2, RUFY3, SCIMP, SHTN1, SPATA13, SPEF1, TENM2, TIAM2, TM4SF19, TUBB3, UBE2Q1, UNC5C, VIL1, WASH3P